[125I]neuromedin U-25 (human)
Type: peptide

Targets:
NMU1 receptor [NMUR1] (agonist; pKd 9.9-10.1; human; PMID 15292653, 15331768)
NMU2 receptor [NMUR2] (agonist; pKd 9.8; human; PMID 15292653, 15331768)